Kinetic measurements of one enzymatic reaction
Clostridium perfringens: exo-alpha-sialidase (EC 3.2.1.18), nanH (P10481). Source: The release of N-acetyl- and N-glycolloyl-neuraminic acid from soluble complex carbohydrates and erythrocytes by bacterial, viral and mammalian sialidases (PMID 7325957).
  forward direction; pH 5.1, 37 °C; Vmax 0.0001917 mol s^-1 g^-1, Km(Sialyl-alpha-(2,6)-N-acetylgalactosamine) 0.0005 M
Influenza A virus: exo-alpha-sialidase (EC 3.2.1.18). Source: The release of N-acetyl- and N-glycolloyl-neuraminic acid from soluble complex carbohydrates and erythrocytes by bacterial, viral and mammalian sialidases (PMID 7325957).
  forward direction; pH 5.5, 37 °C; Vmax 4e-05 mol s^-1 g^-1, Km(Sialyl-alpha-(2,6)-N-acetylgalactosamine) 0.00454 M
Influenza A virus: exo-alpha-sialidase (EC 3.2.1.18), NA (Q64968). Source: The release of N-acetyl- and N-glycolloyl-neuraminic acid from soluble complex carbohydrates and erythrocytes by bacterial, viral and mammalian sialidases (PMID 7325957).
  forward direction; pH 5.5, 37 °C; Km(Sialyl-alpha-(2,6)-N-acetylgalactosamine) 0.00417 M, Vmax 4.45e-05 mol s^-1 g^-1
Newcastle disease virus: exo-alpha-sialidase (EC 3.2.1.18). Source: The release of N-acetyl- and N-glycolloyl-neuraminic acid from soluble complex carbohydrates and erythrocytes by bacterial, viral and mammalian sialidases (PMID 7325957).
  forward direction; pH 5.5, 37 °C; Vmax 2e-05 mol s^-1 g^-1, Km(Sialyl-alpha-(2,6)-N-acetylgalactosamine) 0.00333 M
Paenarthrobacter ureafaciens: exo-alpha-sialidase (EC 3.2.1.18), sia-AU (Q5W7Q2). Source: The release of N-acetyl- and N-glycolloyl-neuraminic acid from soluble complex carbohydrates and erythrocytes by bacterial, viral and mammalian sialidases (PMID 7325957).
  forward direction; pH 4.8, 37 °C; Vmax 0.001068 mol s^-1 g^-1, Km(Sialyl-alpha-(2,6)-N-acetylgalactosamine) 0.0004 M
Vibrio cholerae: exo-alpha-sialidase (EC 3.2.1.18). Source: The release of N-acetyl- and N-glycolloyl-neuraminic acid from soluble complex carbohydrates and erythrocytes by bacterial, viral and mammalian sialidases (PMID 7325957).
  forward direction; pH 5.5, 37 °C; Km(Sialyl-alpha-(2,6)-N-acetylgalactosamine) 0.00148 M, Vmax 5.333e-05 mol s^-1 g^-1

Reaction: H2O + Sialyl-alpha-(2,6)-N-acetylgalactosamine <-> N-Acetylgalactosamine + N-Acetylneuraminate (SABIO-RK)
MetaNetX Reaction: MNXR172081